rghR regulon
Bacillus subtilis subsp. subtilis str. 168, Abasy Atlas

Regulator gene: BSU33660, transcriptional repressor

Repressed targets (6):
- phrH (BSU06839), inhibitor of regulatory cascade: weak evidence
- yvaM (BSU33640), AB hydrolase superfamily protein YvaM: weak evidence
- phrG (BSU40310), phosphatase RapG inhibitor: weak evidence
- rapH (BSU06830), response regulator aspartate phosphatase H: weak evidence
- rapG (BSU40300), response regulator aspartate phosphatase G: weak evidence
- rapD (BSU36380), response regulator aspartate phosphatase D: weak evidence
